MicroRNA-15a-5p induces pulmonary artery smooth muscle cell apoptosis in monocrotaline-induced pulmonary arterial hypertension via the VEGF/p38/MMP-2 signaling pathway
MicroRNA-15a-5p induces pulmonary artery smooth muscle cell apoptosis in a pulmonary arterial hypertension model via the VEGF/p38/MMP-2 signaling pathway. Wenmei Zhang, et al. Int J Mol Med. 2020 Feb;45(2):461-474. PMC6984778, F11

MicroRNA-15a-5p induces pulmonary artery smooth muscle cell apoptosis in monocrotaline-induced pulmonary arterial hypertension via the VEGF/p38/MMP-2 signaling pathway. VEGF, vascular endothelial growth factor; p-p38, phosphorylated-p38; MMP, matrix metalloproteinase.

Text mining of the figure suggests these Homo sapiens genes: VEGFD, VEGFB, PGF, VEGFA, VEGFC, MAPK14, MAPK11, MAPK13, MAPK12, MMP2
